Reaction: NADH (MNXM10) + an oxidized putidaredoxin [iron-sulfur] cluster (MNXM12543) = reduced putidaredoxin (MNXM21520) + NAD(+) (MNXM8)
Not balanced or not checked.
Compounds:
- NADH (MNXM10; chebi:57945), C21H27N7O14P2, charge -2, SMILES NC(=O)C1=CN([C@@H]2O[C@H](COP(=O)([O-])OP(=O)([O-])OC[C@H]3O[C@@H](N4C=NC5=C4N=CN=C5N)[C@H](O)[C@@H]3O)[C@@H](O)[C@H]2O)C=CC1
- an oxidized putidaredoxin [iron-sulfur] cluster (MNXM12543; metacycM:Oxidized-Putidaredoxins), Fe2S2*8, charge 2, SMILES [*][*][Fe+3]1([*][*])[S-2][Fe+3]([*][*])([*][*])[S-2]1
- reduced putidaredoxin (MNXM21520; chebi:14971)
- NAD(+) (MNXM8; chebi:57540), C21H26N7O14P2, charge -1, SMILES NC(=O)C1=CC=C[N+]([C@@H]2O[C@H](COP(=O)([O-])OP(=O)([O-])OC[C@H]3O[C@@H](N4C=NC5=C4N=CN=C5N)[C@H](O)[C@@H]3O)[C@@H](O)[C@H]2O)=C1

The same reaction in each source database:
- KEGG: Reduced putidaredoxin + NAD+ <=> Oxidized putidaredoxin + NADH + H+
- ModelSEED: NAD + Putidaredoxin = NADH + H+ + Oxidized putidaredoxin

Names: putidaredoxin:NAD+ oxidoreductase; putidaredoxin--NAD(+) reductase
EC numbers: 1.18.1.5 (putidaredoxin--NAD(+) reductase)
Source identifiers: KEGG R10048, ModelSEED rxn39984
MetaNetX MNXR113433
